enabled by EFM4 Scer
GO-CAM causal activity model. Organism: Saccharomyces cerevisiae S288C.
Gene products: EFM4, TEF1

Activities:
1. protein-lysine N-methyltransferase activity, enabled by EFM4 [direct assay: PMID 20510667]
   input: TEF1 [PMID 20510667]
   occurs in: cytoplasm [PMID 14562095]
   part of: regulation of translation [PMID 38199565]